Reaction: oxaloacetate (MNXM46) + CITRATE-LYASE (MNXM730566) = Citrate-Lyase-Citryl-Forms (MNXM499532)
Not balanced or not checked.
Compounds:
- oxaloacetate (MNXM46; chebi:16452), C4H2O5, charge -2, SMILES O=C([O-])CC(=O)C(=O)[O-]
- CITRATE-LYASE (MNXM730566; seedM:cpd22526), C31H47N8O22P3S*2, charge -2, SMILES [*][NH2+][C@@H](COP(=O)([O-])OC[C@H]1O[C@H](O[C@@H]2[C@H](O)[C@@H](COP(=O)([O-])OP(=O)([O-])OCC(C)(C)[C@@H](O)C(=O)NCCC(=O)NCCSC(C)=O)O[C@H]2N2C=NC3=C(N)N=CN=C32)[C@H](O)[C@@H]1O)C([*])=O
- Citrate-Lyase-Citryl-Forms (MNXM499532; seedM:cpd26732)

The same reaction in each source database:
- ModelSEED: Citrate-Lyase-Citryl-Forms = Oxaloacetate + CITRATE-LYASE

Names: citryl-ACP:oxaloacetate acetyl-ACP lyase; (3S)-citryl-CoA oxaloacetate-lyase; CITRYLY-RXN.c; citryl-ACP lyase; citryl-CoA lyase
EC numbers: 4.1.3.34 (citryl-CoA lyase)
Source identifiers: ModelSEED rxn19315
MetaNetX MNXR175372
